Civetol
KEGG compound C17815

Properties:
  Formula: C17H32O
  Exact mass: 252.2453
  Mol weight: 252.43

Classification:
  Risk category of Japanese OTC drugs > Second-class OTC drugs > Crude drugs > Civet
  Risk category of Japanese OTC drugs > Third-class OTC drugs > Crude drugs > Civet

Cross-references:
  PubChem: 172232236
  ChEBI: 177863
